Organism: Polaromonas naphthalenivorans (strain CJ2)

Sub-pathway: glycine from L-serine
Step 1 of 1: Serine hydroxymethyltransferase, gene glyA (Pnap_2907), UniProt A1VRC8, EC 2.1.2.1
  (6R)-5,10-methylene-5,6,7,8-tetrahydrofolate + glycine + H2O = (6S)-5,6,7,8-tetrahydrofolate + L-serine [RHEA:15481]
  Cofactors: pyridoxal 5'-phosphate
  Location: Cytoplasm
  Function: Catalyzes the reversible interconversion of serine and glycine with tetrahydrofolate (THF) serving as the one-carbon carrier. This reaction serves as the major source of one-carbon groups required for the biosynthesis of purines, thymidylate, methionine, and other important biomolecules. Also exhibits THF-independent aldolase activity toward beta-hydroxyamino acids, producing glycine and aldehydes, via a retro-aldol mechanism.
  Evidence for the pathway: by sequence model

Pathway: glycine biosynthesis (amino-acid biosynthesis) in Polaromonas naphthalenivorans (strain CJ2).
